Organism: Homo sapiens
Source: UniProt family, family

Members (22):
- CASR, GABBR1, GABBR2, GPR156, GPR158, GPR179, GPRC5A, GPRC5B, GPRC5C, GPRC5D, GPRC6A, GRM1, GRM2, GRM3, GRM4, GRM5, GRM6, GRM7, GRM8, TAS1R1, TAS1R2, TAS1R3

Category: G-protein coupled receptor 3